diacylglycerol kinase (CTP)
KEGG ortholog K16368
Symbol: DGK1
EC: 2.7.1.174

Reactions catalysed:
  CTP + 1,2-Diacyl-sn-glycerol <=> CDP + Phosphatidate (R09944)

Pathways:
  Glycerophospholipid metabolism (map00564)
  Metabolic pathways (map01100)
  Biosynthesis of secondary metabolites (map01110)

Functional classification:
  Enzymes > 2. Transferases > 2.7  Transferring phosphorus-containing groups > 2.7.1  Phosphotransferases with an alcohol group as acceptor > 2.7.1.174  diacylglycerol kinase (CTP)

Genes in model organisms:
  Saccharomyces cerevisiae (budding yeast): DGK1
  Schizosaccharomyces pombe (fission yeast): ptp4

Cross-references:
  COG: COG0170
  GO: 0004143

References:
  Han GS et al. Characterization of the yeast DGK1-encoded CTP-dependent diacylglycerol kinase. J Biol Chem 283:20443-53 (2008) doi:10.1074/jbc.M802866200
